Ortholog: inulinase
KEGG ortholog K22245
Symbol: INUA
EC: 3.2.1.7

[Functional classification]
  KEGG Orthology (KO) > Not Included in Pathway or Brite > Unclassified: metabolism > Enzymes with EC numbers
  Enzymes > 3. Hydrolases > 3.2  Glycosylases > 3.2.1  Glycosidases, i.e. enzymes that hydrolyse O- and S-glycosyl compounds > 3.2.1.7  inulinase

[Cross-references]
  GO: 0051670

[References]
  Yuan XL et al. Database mining and transcriptional analysis of genes encoding inulin-modifying enzymes of Aspergillus niger. Microbiology 152:3061-73 (2006) PMID:17005986
